# NodD1 regulon

Organism: Sinorhizobium meliloti 1021
Source: CollecTF

Activated targets (2):
Operon SMa0852 to SMa0853
  - SMa0852: site AGACATCCATTTCACGGATGGCC at NC_003037.1:469377-469399, Beta-gal reporter assay, DNAse footprinting, EMSA, PMID 16855231; site AAACAATCGATTTTACCAATCCCACT at NC_003037.1:469407-469432, Beta-gal reporter assay, DNAse footprinting, EMSA, PMID 16855231
  - SMa0853

Regulator gene: P03031
